OptFlux repository model iCyn731: hydrogen oxidation III (anaerobic, NADP)
Organism: an organism that the file does not name
1 reaction and 5 genes.
The model file names no subsystems; reactions are grouped by the subsystem or pathway that their identifiers have in BiGG, VMH, KEGG or MetaCyc, so a group may be only a fragment of its pathway.

1. hydrogen:NADP+ oxidoreductase (rxn07200), EC 1.12.1.3
   NADP + H2 => H+ + NADPH  (cytosol)
   Genes: (Cyan7425_4046 and Cyan7425_4043) and Cyan7425_4051 and Cyan7425_4053 and Cyan7425_4052

Genes: Cyan7425_4046, Cyan7425_4043, Cyan7425_4051, Cyan7425_4053, Cyan7425_4052